Noscapine
Homo sapiens, Comparative Toxicogenomics Database, MeSH D009665

Noscapine results in increased expression of protein:
- BAX, CDKN1A, TP53 (PMID 20674069)
- BIRC5 (PMID 22848370)

Noscapine results in decreased expression of protein:
- BCL2, BIRC5 (PMID 20674069)

Noscapine results in increased expression of mRNA:
- BIRC5 (PMID 22848370)

Noscapine results in increased activity of protein:
- CASP3 (PMID 22848370)

Noscapine results in increased cleavage of protein:
- PARP1 (PMID 22848370)

Noscapine results in decreased secretion of protein:
- VEGFA (PMID 16596621)

Interactions in context:
- Noscapine promotes the reaction [Cisplatin results in increased expression of BAX protein] (PMID 20674069)
- Noscapine promotes the reaction [Cisplatin results in decreased expression of BCL2 protein] (PMID 20674069)
- BIRC5 protein results in decreased susceptibility to Noscapine (PMID 22848370)
- Noscapine promotes the reaction [Cisplatin results in decreased expression of BIRC5 protein] (PMID 20674069)
- [Noscapine co-treated with Cisplatin] results in increased cleavage of CASP3 protein (PMID 20674069)
- Noscapine promotes the reaction [Cisplatin results in increased expression of and results in increased cleavage of CASP3 protein] (PMID 20674069)
- Noscapine results in increased expression of and results in increased cleavage of CASP3 protein (PMID 20674069)
- Noscapine promotes the reaction [Cisplatin results in increased expression of and results in increased cleavage of CASP9 protein] (PMID 20674069)
- Noscapine results in increased expression of and results in increased cleavage of CASP9 protein (PMID 20674069)
- Noscapine promotes the reaction [Cisplatin results in increased expression of CDKN1A protein] (PMID 20674069)
- Noscapine inhibits the reaction [Tetrachlorodibenzodioxin results in increased activity of CYP1A1 protein] (PMID 18493746)
- Noscapine results in increased degradation of and results in decreased expression of and results in decreased activity of HIF1A protein (PMID 16596621)
- Noscapine inhibits the reaction [SLC22A2 protein results in increased uptake of 4-(4-dimethylaminostyryl)-1-methylpyridinium] (PMID 21599003)
- Noscapine promotes the reaction [Cisplatin results in increased expression of TP53 protein] (PMID 20674069)
- Noscapine results in increased expression of and results in increased phosphorylation of TP53 protein (PMID 22848370)
